IMMU-110
Homo sapiens, Comparative Toxicogenomics Database, MeSH C505097

IMMU-110 binds to protein:
- CD74 (PMID 16033844)
